Pathway figure: Signal path analysis: (A) thyroid hormone synthesis (Calcium ions within the cell are transported outside the cell via the transmembrane, as indicated by the red boxes
Paper: Multi-Stage Transcriptome Analysis Revealed the Growth Mechanism of Feathers and Hair Follicles during Induction Molting by Fasting in the Late Stage of Egg Laying. Lujie Zhang, et al. Biology (Basel). 2023 Oct;12(10). PMC10603888, F10
Automatic matches of the figure's words to Homo sapiens gene names (unchecked): TTR, TH, TTF2, TSHR, DAO, TG, TPO, DUOX2, GSR

Caption: Signal path analysis: (A) thyroid hormone synthesis (Calcium ions within the cell are transported outside the cell via the transmembrane, as indicated by the red boxes.); (B) calcium signaling pathway; In the red box, PKC protein and calcium signal oh that pathway is involved in other pathways. (C) thyroid hormone signaling pathway. Red boxes represent pathways involved in hair follicle development.
